Himalaquinones A–G, Angucyclinone-Derived Metabolites Produced by the Himalayan Isolate Streptomyces sp. PU-MM59
Himalaquinones A–G, Angucyclinone-Derived Metabolites Produced by the Himalayan Isolate Streptomyces sp. PU-MM59. Yongyong Zhang, et al. J Nat Prod. ;84(7):1930-1940. PMC8565601, SF1

Proposed Biosynthetic Pathway of the Himalaquinones A–G (1–7)
